raffinose:raffinose 3F-alpha-D-galactosyltransferase
KEGG reaction R08616

Equation:
2 Raffinose <=> Isolychnose + Sucrose

Compounds:
* Sucrose (C00089, C12H22O11)
* Raffinose (C00492, C18H32O16)
* Isolychnose (C03989, C24H42O21)

Substrate-product pairs:
* Raffinose / Isolychnose (RC00049)
* Sucrose / Raffinose (RC00059)

Enzymes:
* raffinose---raffinose alpha-galactosyltransferase (EC 2.4.1.166)
